Dichlorvos
Dicentrarchus labrax, Comparative Toxicogenomics Database, MeSH D004006

Dichlorvos results in decreased activity of protein:
- CA2 (PMID 22561108)
